Proquazone (USAN/INN)
KEGG drug D05638
Also called: Arthrex (TN)

Properties
Formula: C18H18N2O
Exact mass: 278.1419
Mol weight: 278.3483

Efficacy
Anti-inflammatory

Classification
Anatomical Therapeutic Chemical (ATC) classification > M MUSCULO-SKELETAL SYSTEM > M01 ANTIINFLAMMATORY AND ANTIRHEUMATIC PRODUCTS > M01A ANTIINFLAMMATORY AND ANTIRHEUMATIC PRODUCTS, NON-STEROIDS > M01AX Other antiinflammatory and antirheumatic agents, non-steroids > M01AX13 Proquazone

Comment
ATC code: M01AX13

Cross-references
CAS: 22760-18-5
PubChem: 47207300
ChEMBL: CHEMBL268501
LigandBox: D05638
NIKKAJI: J11.480D
